Organism: Corynebacterium efficiens YS-314
Source: RegPrecise 3
Regulator type: Transcription factor
Regulation mode: repressor
Size: 1 genes in 1 operons
Method: comparative genomics reconstruction; positions are relative to the first gene's start codon

Regulated operons:
- mntT. Site: ATGTTCATGCCATTGAACAT at -34 (score 6). Genes: mntT (CE1566): Predicted manganese transporter.

Regulon: MntR regulon
Biological process: Manganese homeostasis
Effector: Manganese ion, (Mn2+)
Regulator family: DtxR
Regulator locus tag: CE0651
Regulog: MntR - Corynebacteriaceae
